One subsystem of iAM_Pv461, a genome-scale metabolic model of Plasmodium vivax Sal-1: 2 reactions.
The model file names no subsystems; reactions are grouped by the subsystem or pathway that their identifiers have in BiGG, VMH, KEGG or MetaCyc, so a group may be only a fragment of its pathway.

- S-Adenosyl-L-homocysteine [cytosol] <-> S-Adenosyl-L-homocysteine [golgi apparatus]. S-Adenosylhomocysteine transport, Golgi, no gene assigned.
- S-Adenosyl-L-methionine [cytosol] <-> S-Adenosyl-L-methionine [golgi apparatus]. S-Adenosyl-L-methionine transport (Golgi), no gene assigned.

Subsystem: Transport, Golgi